# MYOT mutation
KEGG variant 9499v1, Homo sapiens
Type: Loss of function
Gene: MYOT  myotilin isoform b

## Variations
mutations; OmimVar: 604103

## Networks
Cytoskeleton in muscle cells (nt06539)

## Diseases
Myofibrillar myopathies (H00595)

## References
Wadmore K et al. The Role of Z-disc Proteins in Myopathy and Cardiomyopathy. Int J Mol Sci 22:ijms22063058 (2021) doi:10.3390/ijms22063058
